Organisms with evidence: Escherichia coli str. K-12 substr. MG1655, Ruta graveolens, Pseudomonas aeruginosa PAO1, Saccharolobus solfataricus, Thermotoga maritima, Thauera aromatica, Aromatoleum evansii, Allostigmatella aurantiaca Sg a15
Source: MetaCyc
The source copy stores no step order; order and directions below are inferred from shared metabolites.

Steps:
1. chorismate + L-glutamine => H+ + anthranilate + L-glutamate + pyruvate (EC 4.1.3.27)
   enzyme: anthranilate synthase [Escherichia coli], encoded by trpE (b1264) + trpD (b1263); cofactors: Mg2+; inhibited by L-tryptophan (noncompetitive), L-tryptophan (competitive), 7-methyl-L-tryptophan (competitive); located in cytosol
   enzyme: anthranilate synthase [Ruta graveolens], encoded by AANTSYNB (Q41156)
   enzyme: anthranilate synthase [Pseudomonas aeruginosa], encoded by phnB (PA1002) + phnA (PA1001), trpG (PA0649) + trpE (PA0609)
   enzyme: anthranilate synthase [Sulfolobus solfataricus], encoded by trpE (SSO0893) + trpG (SSO0894); inhibited by L-tryptophan (competitive)
   enzyme: anthranilate synthase [Thermotoga maritima], encoded by trpE (TM_0142) + trpGD (TM_0141)
2. anthranilate + coenzyme A + ATP => anthraniloyl-CoA + AMP + diphosphate (EC 6.2.1.32)
   enzyme: aminobenzoate-CoA ligase, gene not recorded (protein anaerobic aminobenzoate-CoA ligase)
   enzyme: 2-aminobenzoate-CoA ligase [Thauera aromatica], encoded by bcla (Q8GQN9)
   enzyme: aminobenzoate-CoA ligase [Azoarcus evansii], encoded by bzda (Q8VUF1)
   enzyme: 2-aminobenzoate-CoA ligase [Azoarcus evansii], encoded by abmG1 (Q93FC0), abmG2 (Q93FB2)
   enzyme: anthranilate-CoA ligase [Allostigmatella aurantiaca Sg a15], encoded by auaEII (F3Y661); cofactors: Mg2+
   enzyme: anthranilate-CoA ligase, encoded by rauF (S6BVH5)
   enzyme: anthranilate-coenzyme A ligase [Pseudomonas aeruginosa], encoded by pqsA (PA0996)
3. anthraniloyl-CoA + a [PqsD protein]-L-cysteine => a [PqsD protein]-S-anthraniloyl-L-cysteine + coenzyme A
   enzyme: anthraniloyl-CoA malonyltransferase [Pseudomonas aeruginosa], encoded by pqsD (PA0999)
   follows step 4
4. a [PqsD protein]-S-anthraniloyl-L-cysteine + malonyl-CoA + H+ => (2-aminobenzoyl)acetyl-CoA + CO2 + a [PqsD protein]-L-cysteine
   enzyme: anthraniloyl-CoA malonyltransferase [Pseudomonas aeruginosa], encoded by pqsD (PA0999)
5. (2-aminobenzoyl)acetyl-CoA => 4-hydroxy-2(1H)-quinolone + coenzyme A (spontaneous)

Genes (15): trpE, trpD, AANTSYNB, phnB, phnA, trpG, trpGD, bcla, bzda, abmG1, auaEII, abmG2, rauF, pqsA, pqsD

The pathway described above is: 4-hydroxy-2(1H)-quinolone biosynthesis

Identifier: PWY-6661
Synonyms: DHQ biosynthesis,4-hydroxy-2-quinolone biosynthesis
Pathway class: Secondary Metabolite Biosynthesis
Part of: superpathway of quinolone and alkylquinolone biosynthesis
Expected taxonomic range: Bacteria
